IL6ST
Type: protein
Organism: Homo sapiens
Identifier: P40189
Protein name: Interleukin-6 receptor subunit beta

Curated causal relations that act on it:
IL6 (Interleukin-6) up-regulates the activity of IL6ST (indirect).
  Evidence (PMID 8511589; in vitro): The biological functions of interleukin-6 (IL-6) are mediated through a signal-transducing component of the IL-6 receptor, gp130, which is associated with the ligand-occupied IL-6 receptor (IL-6R) protein. Binding of IL-6 to IL-6R induced disulfide-linked homodimerization of gp130. Tyrosine kinase activity was associated with dimerized but not monomeric gp130 protein. Substitution of serine for proline residues 656 and 658 in the cytoplasmic motif abolished tyrosine kinase activation and cellular responses but not homodimerization of gp130.

CLCF1 (Cardiotrophin-like cytokine factor 1) up-regulates IL6ST by binding.
  Evidence (PMID 9143707; Homo sapiens, leukemia cell): Some of these biological activities of il-6 are also often exerted by other cytokines, i.e. Il-11, lif, osm, cntf, and ct-6

CNTF (Ciliary neurotrophic factor) up-regulates IL6ST by binding.
  Evidence (PMID 9143707; Homo sapiens): Stimulation of cells with the interleukin-6 family of cytokines triggers homo- or hetero-dimerization of gp130. The dimerization of gp130 leads to activation of associated cytoplasmic tyrosine kinases and subsequent modification of transcription factors. Some of these biological activities of il-6 are also often exerted by other cytokines, i.e. Il-11, lif, osm, cntf, and ct-2.

CTF1 (Cardiotrophin-1) up-regulates IL6ST by binding.
  Evidence (PMID 9030543; Homo sapiens): In the cos-7 cell line demonstrate that gp130-gp190 heterocomplex formation is essential for ct-1 signaling

IL11 (Interleukin-11) up-regulates the activity of IL6ST by binding.
  Evidence (PMID 28232471; Homo sapiens): Because GP130 is known to interact with other ligand-receptor pairs, we measured the expression of additional GP130 signaling partners in both organoids and PSCs in trans-well cultures. Of the GP130 ligands found to be expressed in PSCs, Il6, Il11, and leukemia inhibitory factor (Lif) were the most highly up-regulated in trans-well cultures when compared with PSC monocultures (Fig. 3 C). Both IL-11 and LIF are reported to have roles in cancer progression

IL11 (Interleukin-11) up-regulates IL6ST by binding.
  Evidence (PMID 9143707; Homo sapiens): Some of these biological activities of il-6 are also often exerted by other cytokines, i.e. Il-11, lif, osm, cntf, and ct-4

IL6 (Interleukin-6) up-regulates the activity of IL6ST by binding.
  Evidence (PMID 15895091; Homo sapiens, leukemia cell): A crystal structure of the ligand-binding domains of gp130 in complex with human interleukin-6 (il-6) and its a-receptor (il-6ralpha) revealed a hexameric architecture in which the gp130 membrane-distal regions were approximately 100 a apart, in contrast to the close apposition seen between short cytokine receptor complexes.

IL6R (Interleukin-6 receptor subunit alpha) up-regulates IL6ST by binding.
  Evidence (PMID 23663276; Homo sapiens): In classical il-6 signaling, the cytokine first binds to the membrane-bound il-6 receptor (il-6r;cd126) that is induced to associate with a homodimer of gp130 which then transmits the intracellular signal.
  Evidence (PMID 11238858; Homo sapiens, lymphoma cell): Part of the receptor for interleukin 6. Binds to il6 with low affinity, but does not transduce a signal. Signal activation necessitate an association with il6st. Activation may lead to the regulation of the immune response, acute-phase reactions and hematopoiesis.

LIF (Leukemia inhibitory factor) up-regulates IL6ST by binding.
  Evidence (PMID 9143707; Homo sapiens): Stimulation of cells with the interleukin-6 family of cytokines triggers homo- or hetero-dimerization of gp130. The dimerization of gp130 leads to activation of associated cytoplasmic tyrosine kinases and subsequent modification of transcription factors.Some Of these biological activities of il-6 are also often exerted by other cytokines, i.e. Il-11, lif, osm, cntf, and ct-2

LIFR (Leukemia inhibitory factor receptor) up-regulates IL6ST by binding.
  Evidence (PMID 24710148; Homo sapiens): The binding of lif to the lifr induces its heterodimerization with gp130. The formation of this complex results in the activation of the receptor-associated janus kinases (jaks), in the phosphorylation of receptor docking sites, and finally in the recruitment of src homology-2 (sh2) domain containing proteins such as stat3 (signal transducer and activator of transcription 3).

OSM (Oncostatin-M) up-regulates IL6ST by binding.
  Evidence (PMID 9143707; Homo sapiens, leukemia cell): Stimulation of cells with the interleukin-6 family of cytokines triggers homo- or hetero-dimerization of gp130. The dimerization of gp130 leads to activation of associated cytoplasmic tyrosine kinases and subsequent modification of transcription factors. Some of these biological activities of il-6 are also often exerted by other cytokines, i.e. Il-11, lif, osm, cntf, and ct-2.

IL6ST (Interleukin-6 receptor subunit beta) up-regulates the activity of IL6ST by phosphorylation at Ser661 (NVPDPSKsHIAQWSP), Ser659 (WPNVPDPsKSHIAQW).
  Evidence (PMID 8511589; in vitro): The biological functions of interleukin-6 (IL-6) are mediated through a signal-transducing component of the IL-6 receptor, gp130, which is associated with the ligand-occupied IL-6 receptor (IL-6R) protein. Binding of IL-6 to IL-6R induced disulfide-linked homodimerization of gp130. Tyrosine kinase activity was associated with dimerized but not monomeric gp130 protein. Substitution of serine for proline residues 656 and 658 in the cytoplasmic motif abolished tyrosine kinase activation and cellular responses but not homodimerization of gp130.

PRKCD (Protein kinase C delta type) up-regulates IL6ST by phosphorylation at Thr890 (GQVERFEtVGMEAAT).
  Evidence (PMID 12361954; Homo sapiens): This interaction, which does not seem to involve a classical phosphotyrosine sh2-mediated binding, however, significantly enhances the interaction of stat3 and the il-6 receptor subunit glycoprotein (gp) 130, which is the initial step for stat3 activation by il-6. Expression of a dominant negative pkcdelta or depletion of the endogenous pkcdelta by phorbol 12-myristate 3-acetate treatment abrogates the association of stat3 with gp130. At the same time, pkcdelta is recruited to gp130 via association with stat3, which may facilitate its phosphorylation on the gp130 receptor. Finally, we identified thr-890, a putative pkc phosphorylation site on gp130, to be critical for the effect of pkcdelta. Our data indicate that pkcdelta plays important regulatory roles in il-6 signaling.

PRKCD (Protein kinase C delta type) up-regulates the activity of IL6ST by phosphorylation at Thr909 (PKSYLPQtVRQGGYM).
  Evidence (PMID 12361954; in vitro): Finally, we identified Thr-890, a putative PKC phosphorylation site on gp130, to be critical for the effect of PKCdelta. Our data indicate that PKCdelta plays important regulatory roles in IL-6 signaling.

SOCS3 (Suppressor of cytokine signaling 3) down-regulates the activity of IL6ST by binding.
  Evidence (PMID 19620279; Homo sapiens, muscle, skeletal muscle): We now show that SOCS1, SOCS3, and PIAS1 promote myogenic differentiation by specifically inhibiting the LIF-induced JAK1/STAT1/STAT3 pathway via distinct targets; whereas SOCS1 and SOCS3 selectively bind and inhibit JAK1 and gp130, respectively, PIAS1 targets mainly the activated STAT1 and prevents its binding to DNA.
  Evidence (PMID 23454976; Homo sapiens): SOCS3 binds specific receptor-JAK complexes to control cytokine signaling by direct kinase inhibition. The inhibitory protein SOCS3 plays a key part in the immune and hematopoietic systems by regulating signaling induced by specific cytokines. SOCS3 functions by inhibiting the catalytic activity of Janus kinases (JAKs) that initiate signaling within the cell.